RhaR regulon
Arthrobacter chlorophenolicus A6, RegPrecise 3

Biological process: Rhamnose utilization
Effector: Rhamnose
Regulator family: LacI
Regulator locus tag: Achl_3109
Regulog: RhaR - Micrococcineae
Regulator type: Transcription factor
Regulation mode: repressor
Size: 19 genes in 5 operons
Method: comparative genomics reconstruction; positions are relative to the first gene's start codon

Regulated operons:
- rhaR. Sites: TATTTGAATCGTTTCATTGG at -126 (score 5.5); TCATTGGTACGATTCAAAGT at -113 (score 5.3). Genes: rhaR (Achl_3109): Transcriptional regulator of rhamnose utilization, LacI family.
- rhaM-rhaI-rhaEW-rhaB. Sites: ACTTTGAATCGTACCAATGA at -57 (score 5.3); CCAATGAAACGATTCAAATA at -44 (score 5.5). Genes: rhaM (Achl_3108): L-rhamnose mutarotase; rhaI (Achl_3107): Predicted L-rhamnose isomerase RhaI (EC 5.3.1.14); rhaEW (Achl_3106): Predicted rhamnulose-1-phosphate aldolase (EC 4.1.2.19) / Predicted lactaldehyde dehydrogenase (EC 1.2.1.22); rhaB (Achl_3105): Rhamnulokinase (EC 2.7.1.5).
- yteU-Achl_3115-ytcQ-yteP-ytcP-yesT-yesU. Sites: GCTGTGTAACGATTCAAAAA at -136 (score 5.2); GAAATGAAACGTATCAACCT at -68 (score 4.8). Genes: yteU (Achl_3116): Putative membrane enzyme for rhamnogalaturonan degradation; Achl_3115: hypothetical protein; ytcQ (Achl_3114): Predicted unsaturated rhamnogalacturonyl ABC transporter, substrate-binding component; yteP (Achl_3113): Predicted unsaturated rhamnogalacturonyl ABC transporter, permease component 1; ytcP (Achl_3112): Predicted unsaturated rhamnogalacturonyl ABC transporter, permease component 2; yesT (Achl_3111): Rhamnogalacturonan acetylesterase; yesU (Achl_3110): hypothetical protein.
- rhiN-rhiF-rhiG-AAur_3306-AAur_3305. Site: ATATTGTATCGTTTCAGAAG at -92 (score 4.9). Genes: rhiN (Achl_3124): Putatuve rhamnogalacturonides ABC transporter, substrate-binding protein; rhiF (Achl_3123): Putatuve rhamnogalacturonides ABC transporter, permease component 1; rhiG (Achl_3122): Putatuve rhamnogalacturonides ABC transporter, permease component 2; AAur_3306 (Achl_3121): hypothetical protein; AAur_3305 (Achl_3120): putative transmembrane efflux protein (MFS).
- AAur_3304-ramA1. Site: TTTTTGAATCGTTACACAGC at -123 (score 5.2). Genes: AAur_3304 (Achl_3117): oxidoreductase domain protein; ramA1 (Achl_3118): alpha-L-rhamnosidase.
